Organism: Salmonella typhimurium (strain LT2 / SGSC1412 / ATCC 700720)

Member: Glycogen debranching enzyme, gene glgX (STM3537), UniProt Q8ZLG6, EC 3.2.1.196
  Hydrolysis of (1->6)-alpha-D-glucosidic linkages to branches with degrees of polymerization of three or four glucose residues in limit dextrin.
  Function: Removes maltotriose and maltotetraose chains that are attached by 1,6-alpha-linkage to the limit dextrin main chain, generating a debranched limit dextrin.
  Evidence for the pathway: by sequence model

Pathway: glycogen degradation (glycan degradation) in Salmonella typhimurium (strain LT2 / SGSC1412 / ATCC 700720).
